Caption: T‐WT and T‐HCm infections differentially regulate the auxin signalling pathway at 10 days post‐agroinfiltration (dpai). Representation of the elements involved in the auxin signalling pathway with the expression data. Red rectangles represent up‐regulated genes, green rectangles represent down‐regulated genes, rectangles with both red and green colour indicate that some genes were up‐regulated and others were down‐regulated, and grey rectangles represent genes whose expression remained unchanged. ARF, AUXIN RESPONSE FACTOR; AUX, AUXIN; IAA, INDOLE‐3‐ACETIC ACID; SAUR, SMALL AUXIN‐UP RNA; TIR, TRANSPORT INHIBITOR RESPONSE.
Paper: Transcriptomic changes in Nicotiana benthamiana plants inoculated with the wild‐type or an attenuated mutant of Tobacco vein banding mosaic virus . Chao Geng, et al. Mol Plant Pathol. 2017 Oct;18(8):1175-1188. PMC6638280, F6
Pathway figure: T‐WT and T‐HCm infections differentially regulate the auxin signalling pathway at 10 days post‐agroinfiltration (dpai)
